hsa-miR-4780
Homo sapiens, miRTarBase

Content: experimentally tested microRNA to target interactions; genes are those of the organism named

Repressed targets with strong evidence (1):
- ZNF197 (zinc finger protein 197): Microarray, in vitro cullelar assays, qRT-PCR, Immunocytochemistry (ICC); PMID 32765063

Weak evidence from HITS-CLIP, PMID 19536157 (8):
- PXDN (peroxidasin)
- SLC12A3 (solute carrier family 12 member 3)
- APOA5 (apolipoprotein A5)
- FGG (fibrinogen gamma chain)
- NUDT7 (nudix hydrolase 7)
- NCAPG2 (non-SMC condensin II complex subunit G2)
- TCF20 (transcription factor 20)
- ZBTB43 (zinc finger and BTB domain containing 43)

Weak evidence from HITS-CLIP, PMID 23313552 (7):
CAMLG DUSP2 MICA RAB4A SLC39A10 SPATA2 TAF8

Weak evidence from HITS-CLIP, PMID 23824327 (34):
- TTC38 (tetratricopeptide repeat domain 38)
- RBM28 (RNA binding motif protein 28)
- PHKG1 (phosphorylase kinase catalytic subunit gamma 1)
- LHFPL2 (LHFPL tetraspan subfamily member 2)
- DYRK4 (dual specificity tyrosine phosphorylation regulated kinase 4)
- MCU (mitochondrial calcium uniporter)
- ZNF681 (zinc finger protein 681)
- POLR3K (RNA polymerase III subunit K)
- CBY3 (chibby family member 3)
- SLC35A2 (solute carrier family 35 member A2)
- LZTR1 (leucine zipper like post translational regulator 1)
- ATF6B (activating transcription factor 6 beta)
- AQP6 (aquaporin 6)
- LRRC3C (leucine rich repeat containing 3C)
- FOXP4 (forkhead box P4)
- KLHL12 (kelch like family member 12)
- MACF1 (microtubule actin crosslinking factor 1)
- ZNF623 (zinc finger protein 623)
- SSH2 (slingshot protein phosphatase 2)
- SLC16A4 (solute carrier family 16 member 4)
- SLC7A6OS (solute carrier family 7 member 6 opposite strand)
- FSTL4 (follistatin like 4)
- BAHD1 (bromo adjacent homology domain containing 1)
- SLC16A9 (solute carrier family 16 member 9)
- KLHL23 (kelch like family member 23)
- MRPL49 (mitochondrial ribosomal protein L49)
- CDC42EP4 (CDC42 effector protein 4)
- LILRA2 (leukocyte immunoglobulin like receptor A2)
- GLP1R (glucagon like peptide 1 receptor)
- KLB (klotho beta)
- TOR1AIP1 (torsin 1A interacting protein 1)
- SSTR3 (somatostatin receptor 3)
- GRSF1 (G-rich RNA sequence binding factor 1)
- TLX1 (T cell leukemia homeobox 1)

Weak evidence from HITS-CLIP, PMID 27418678 (1):
CACNA1A

Weak evidence from HITS-CLIP, PMID 28735896 (1):
- CPE (carboxypeptidase E)

Weak evidence from PAR-CLIP, PMID 20371350 (4):
IRF2BP2, NKD2, NUCLEOLIN, RANBP1

Weak evidence from PAR-CLIP, PMID 21572407 (3):
- CD46 (CD46 molecule)
- GTPBP2 (GTP binding protein 2)
- ZNF200 (zinc finger protein 200)

Weak evidence from PAR-CLIP, PMID 22012620 (5):
GPR176, SLC12A7, FRS2, TAF1D, SH3TC2

Weak evidence from PAR-CLIP, PMID 22100165 (8):
ATP10D, CACNA1C, CERKL, CYP11B2, LIPC, MAGEB10, NYAP2, PGRMC2

Weak evidence from PAR-CLIP, PMID 22291592 (3):
- IL4R (interleukin 4 receptor)
- TAL1 (TAL bHLH transcription factor 1, erythroid differentiation factor)
- TMEFF2 (transmembrane protein with EGF like and two follistatin like domains 2)

Weak evidence from PAR-CLIP, PMID 23446348 (4):
- IREB2 (iron responsive element binding protein 2)
- AP2B1 (adaptor related protein complex 2 subunit beta 1)
- PPP6R3 (protein phosphatase 6 regulatory subunit 3)
- FYRD1 (FYRN and FYRC domains INO80 complex interactor 1)

Weak evidence from PAR-CLIP, PMID 23592263 (7):
ZDHHC20 BCAN TMEM170B DYRK3 TNFSF9 SOD2 IL38

Weak evidence from PAR-CLIP, PMID 24398324 (1):
L2HGDH

Weak evidence from PAR-CLIP, PMID 26701625 (1):
RPS6KA4

Weak evidence from PAR-CLIP, PMID 27292025 (5):
MEIS1, PPP1R12B, MYO18A, KIF3A, PRRC2C
